MNXR164516: reaction in the MetaNetX namespace

Reaction: (2Z,4E)-2-hydroxyhexa-2,4-dienedioate (MNXM1371231) + 3 H(+) (MNXM1) + chloride (MNXM735978) = 3-chlorocatechol (MNXM2934) + O2 (MNXM735438) + H2O (WATER)
Mass and charge balanced.
EC numbers: 1.13.11.M11

The same reaction in each source database:
- MetaCyc RXN-19956: 3-chlorocatechol + H2O + dioxygen => (2Z,4E)-2-hydroxyhexa-2,4-dienedioate + chloride + 3 H+
